MNXR183787: reaction in the MetaNetX namespace

Reaction: myristoylated ferribactin (MNXM149116) + H2O (WATER) = tetradecanoate (MNXM314) + pyoverdine biosynthetic intermediate (MNXM744158)
Not balanced or not checked.
Compounds:
- myristoylated ferribactin (MNXM149116; metacycM:CPD-18044), C70H116N18O22, charge 0, SMILES CCCCCCCCCCCCCC(=O)N[C@@H](CCC(=O)NC(CC1=CC=C(O)C=C1)C1=NCC[C@@H](C(=O)N[C@@H](CO)C(=O)N[C@@H](CCCNC(N)=[NH2+])C(=O)N[C@@H](CO)C(=O)N[C@@H](CCCN(O)C=O)C(=O)N[C@H]2CCCCNC(=O)[C@H](C(C)O)NC(=O)[C@H](C(C)O)NC(=O)[C@H](CCCN(O)C=O)NC2=O)N1)C(=O)[O-]
- H2O (WATER; mnx:WATER), H2O, charge 0, SMILES [H]O[H]
- tetradecanoate (MNXM314; chebi:30807), C14H27O2, charge -1, SMILES CCCCCCCCCCCCCC(=O)[O-]
- pyoverdine biosynthetic intermediate (MNXM744158; seedM:cpd35907), C13H14N4O3*, charge 1, SMILES [*]NC(=O)[C@@H]1CC[NH+]=C2C(N)=CC3=CC(O)=C(O)C=C3N21

The same reaction in each source database:
- ModelSEED rxn40989: H2O + myristoylated pyoverdine intermediate = H+ + Myristic acid + pyoverdine biosynthetic intermediate
